AMPK is phosphorylated and activated by LKB1 in response to an increasing cellular AMP:ATP ratio (which reflects a decrease in energy supply)
LKB1-AMPK axis revisited. Filippos Kottakis, et al. Cell Res. 2012 Dec;22(12):1617-1620. PMC3515750, Figure 1

AMPK is phosphorylated and activated by LKB1 in response to an increasing cellular AMP:ATP ratio (which reflects a decrease in energy supply). AMPK in turn phosphorylates and inactivates ACC1/2, promoting a shift from fatty acid synthesis (FAS) to fatty acid oxidation (FAO). FAS depletes NADPH that is required for H2O2 detoxification. FAO, by contrast, produces metabolites that are used by the TCA cycle, resulting in increased NADPH and enhanced cell survival. This pathway may only be transiently activated in glucose-deprived cells since ATP, produced by the coupling the TCA cycle with oxidative phosphorylation (OXPHOS), will eventually inhibit AMPK. In addition to the role of the LKB1-AMPK pathway in facilitating tumor cell survival, LKB1 is a context-specific tumor suppressor, which acts to control cell polarity and restrict cell growth via mTOR inactivation and induction of other AMPK-related kinases.

Possible Homo sapiens genes, matched automatically to the figure's text: MFAP1, PRKAG3, PRKAG2, BCL2A1, PRKAG1, PRKAB2, PRKAB1, STK11, PRKAA1, PRKAA2, FAS, MTOR
